PI3K inhibitor to gain-of-function mutated PIK3CA
KEGG network element N10023, Homo sapiens
Type: Drug target

Definition
Alpelisib -| PIK3CA*

Steps
(1) Alpelisib (Alpelisib (JAN/USAN/INN)) inhibits PIK3CA*.

Variants
* 5290v1  PIK3CA mutation

Perturbants
* D11011  Alpelisib

Genes
* PIK3CA; phosphatidylinositol-4,5-bisphosphate 3-kinase catalytic subunit alpha (GeneID 5290)
